Phospholipase A1 member A (gene PLA1A, UniProt Q53H76, HMDBP07307, locus 3q13.13-q13.2); also called PS-PLA1, Phosphatidylserine-specific phospholipase A1

Organism: Homo sapiens
Type: enzyme
EC: 3.1.1.111
Location: Secreted (Potential)
General function: Involved in catalytic activity
Specific function: Hydrolyzes the ester bond at the sn-1 position of glycerophospholipids and produces 2-acyl lysophospholipids. Hydrolyzes phosphatidylserine (PS) in the form of liposomes and 1- acyl-2 lysophosphatidylserine (lyso-PS), but not triolein, phosphatidylcholine (PC), phosphatidylethanolamine (PE), phosphatidic acid (PA) or phosphatidylinositol (PI). Isoform 2 hydrolyzes lyso-PS but not PS. Hydrolysis of lyso-PS in peritoneal mast cells activated by receptors for IgE leads to stimulate histamine production
Domains: Lipase (PF00151)

Associated metabolites
Phosphatidylinositol-3,4,5-trisphosphate; PI(16:0/16:0); PI(16:0/16:1(9Z)); PI(16:0/16:2(9Z,12Z)); PI(16:0/18:0); PI(16:0/18:1(11Z)); PI(16:0/18:1(9Z)); PI(16:0/18:2(9Z,12Z)); PI(16:0/20:0); PI(16:0/20:2(11Z,14Z)); PI(16:0/20:3(5Z,8Z,11Z)); PI(16:0/20:3(8Z,11Z,14Z)); PI(16:0/20:4(5Z,8Z,11Z,14Z)); PI(16:0/20:4(8Z,11Z,14Z,17Z)); PI(16:0/22:2(13Z,16Z)); PI(16:0/22:3(10Z,13Z,16Z)); PI(16:0/22:4(10Z,13Z,16Z,19Z)); PI(16:0/22:4(7Z,10Z,13Z,16Z)); PI(16:0/22:5(4Z,7Z,10Z,13Z,16Z)); PI(16:0/22:5(7Z,10Z,13Z,16Z,19Z)); PI(16:1(9Z)/16:0); PI(16:1(9Z)/16:1(9Z)); PI(16:1(9Z)/18:0); PI(16:1(9Z)/18:1(11Z)); PI(16:1(9Z)/18:1(9Z)); PI(16:2(9Z,12Z)/16:0); PI(16:2(9Z,12Z)/18:0); PI(16:2(9Z,12Z)/22:3(10Z,13Z,16Z)); PI(18:0/16:0); PI(18:0/16:1(9Z)); PI(18:0/16:2(9Z,12Z)); PI(18:0/18:0); PI(18:0/18:2(9Z,12Z)); PI(18:0/18:3(6Z,9Z,12Z)); PI(18:0/18:3(9Z,12Z,15Z)); PI(18:0/20:2(11Z,14Z)); PI(18:0/20:3(5Z,8Z,11Z)); PI(18:0/20:3(8Z,11Z,14Z)); PI(18:0/20:4(5Z,8Z,11Z,14Z)); PI(18:0/20:4(8Z,11Z,14Z,17Z)); PI(18:0/22:4(10Z,13Z,16Z,19Z)); PI(18:0/22:4(7Z,10Z,13Z,16Z)); PI(18:0/22:5(4Z,7Z,10Z,13Z,16Z)); PI(18:0/22:5(7Z,10Z,13Z,16Z,19Z)); PI(18:0/22:6(4Z,7Z,10Z,13Z,16Z,19Z)); PI(18:1(11Z)/16:0); PI(18:1(11Z)/16:1(9Z)); PI(18:1(11Z)/18:1(11Z)); PI(18:1(11Z)/18:1(9Z)); PI(18:1(11Z)/18:2(9Z,12Z)); PI(18:1(11Z)/18:3(6Z,9Z,12Z)); PI(18:1(11Z)/18:3(9Z,12Z,15Z)); PI(18:1(11Z)/20:1(11Z)); PI(18:1(11Z)/20:3(5Z,8Z,11Z)); PI(18:1(11Z)/20:3(8Z,11Z,14Z)); PI(18:1(11Z)/20:4(5Z,8Z,11Z,14Z)); PI(18:1(11Z)/20:4(8Z,11Z,14Z,17Z)); PI(18:1(9Z)/16:0); PI(18:1(9Z)/16:1(9Z)); PI(18:1(9Z)/18:1(11Z)); PI(18:1(9Z)/18:1(9Z)); PI(18:1(9Z)/18:2(9Z,12Z)); PI(18:1(9Z)/18:3(6Z,9Z,12Z)); PI(18:1(9Z)/18:3(9Z,12Z,15Z)); PI(18:1(9Z)/20:1(11Z)); PI(18:1(9Z)/20:3(5Z,8Z,11Z)); PI(18:1(9Z)/20:3(8Z,11Z,14Z)); PI(18:1(9Z)/20:4(5Z,8Z,11Z,14Z)); PI(18:1(9Z)/20:4(8Z,11Z,14Z,17Z)); PI(18:2(9Z,12Z)/16:0); PI(18:2(9Z,12Z)/18:0); PI(18:2(9Z,12Z)/18:1(11Z)); PI(18:2(9Z,12Z)/18:1(9Z)); PI(18:2(9Z,12Z)/18:2(9Z,12Z)); PI(18:2(9Z,12Z)/20:0); PI(18:2(9Z,12Z)/20:1(11Z)); PI(18:2(9Z,12Z)/20:2(11Z,14Z)); PI(18:2(9Z,12Z)/20:3(5Z,8Z,11Z)); PI(18:2(9Z,12Z)/20:3(8Z,11Z,14Z)); PI(18:2(9Z,12Z)/22:2(13Z,16Z)); PI(18:2(9Z,12Z)/22:3(10Z,13Z,16Z)); PI(18:3(6Z,9Z,12Z)/18:0); PI(18:3(6Z,9Z,12Z)/18:1(11Z)); PI(18:3(6Z,9Z,12Z)/18:1(9Z)); PI(18:3(6Z,9Z,12Z)/22:3(10Z,13Z,16Z)); PI(18:3(9Z,12Z,15Z)/18:0); PI(18:3(9Z,12Z,15Z)/18:1(11Z)); PI(18:3(9Z,12Z,15Z)/18:1(9Z)); PI(18:3(9Z,12Z,15Z)/22:3(10Z,13Z,16Z)); PI(20:0/16:0); PI(20:0/18:2(9Z,12Z)); PI(20:0/20:3(8Z,11Z,14Z)); PI(20:0/20:4(5Z,8Z,11Z,14Z)); PI(20:1(11Z)/18:1(11Z)); PI(20:1(11Z)/18:1(9Z)); PI(20:1(11Z)/18:2(9Z,12Z)); PI(20:1(11Z)/20:4(5Z,8Z,11Z,14Z)); PI(20:1(11Z)/20:4(8Z,11Z,14Z,17Z)); PI(20:2(11Z,14Z)/16:0); PI(20:2(11Z,14Z)/18:0); PI(20:2(11Z,14Z)/18:2(9Z,12Z)); PI(20:2(11Z,14Z)/20:2(11Z,14Z)); PI(20:3(5Z,8Z,11Z)/16:0); PI(20:3(5Z,8Z,11Z)/18:0); PI(20:3(5Z,8Z,11Z)/18:1(11Z)); PI(20:3(5Z,8Z,11Z)/18:1(9Z)); PI(20:3(5Z,8Z,11Z)/18:2(9Z,12Z)); PI(20:3(5Z,8Z,11Z)/20:3(5Z,8Z,11Z)); PI(20:3(5Z,8Z,11Z)/20:3(8Z,11Z,14Z)); PI(20:3(8Z,11Z,14Z)/16:0); PI(20:3(8Z,11Z,14Z)/18:0); PI(20:3(8Z,11Z,14Z)/18:1(11Z)); PI(20:3(8Z,11Z,14Z)/18:1(9Z)); PI(20:3(8Z,11Z,14Z)/18:2(9Z,12Z)); PI(20:3(8Z,11Z,14Z)/20:3(5Z,8Z,11Z)); PI(20:3(8Z,11Z,14Z)/20:3(8Z,11Z,14Z)); PI(20:4(5Z,8Z,11Z,14Z)/16:0); PI(20:4(5Z,8Z,11Z,14Z)/18:0); PI(20:4(5Z,8Z,11Z,14Z)/18:1(11Z)); PI(20:4(5Z,8Z,11Z,14Z)/18:1(9Z)); PI(20:4(5Z,8Z,11Z,14Z)/20:0); PI(20:4(5Z,8Z,11Z,14Z)/20:1(11Z)); PI(20:4(8Z,11Z,14Z,17Z)/16:0); PI(20:4(8Z,11Z,14Z,17Z)/18:0); PI(20:4(8Z,11Z,14Z,17Z)/18:1(11Z)); PI(20:4(8Z,11Z,14Z,17Z)/18:1(9Z)); PI(20:4(8Z,11Z,14Z,17Z)/20:0); PI(20:4(8Z,11Z,14Z,17Z)/20:1(11Z)); PI(22:2(13Z,16Z)/16:0); PI(22:2(13Z,16Z)/18:2(9Z,12Z)); PI(22:3(10Z,13Z,16Z)/16:0); PI(22:3(10Z,13Z,16Z)/16:2(9Z,12Z)); PI(22:3(10Z,13Z,16Z)/18:2(9Z,12Z)); PI(22:3(10Z,13Z,16Z)/18:3(6Z,9Z,12Z)); PI(22:3(10Z,13Z,16Z)/18:3(9Z,12Z,15Z)); PI(22:4(10Z,13Z,16Z,19Z)/16:0); PI(22:4(10Z,13Z,16Z,19Z)/18:0); PI(22:4(7Z,10Z,13Z,16Z)/16:0); PI(22:4(7Z,10Z,13Z,16Z)/18:0); PI(22:5(4Z,7Z,10Z,13Z,16Z)/16:0); PI(22:5(4Z,7Z,10Z,13Z,16Z)/18:0); PI(22:5(7Z,10Z,13Z,16Z,19Z)/16:0); PI(22:5(7Z,10Z,13Z,16Z,19Z)/18:0); PI(22:6(4Z,7Z,10Z,13Z,16Z,19Z)/18:0); PIP(16:0/22:4(10Z,13Z,16Z,19Z)); PIP(16:0/18:0); PIP(16:0/18:1(11Z)); PIP[3'](16:0/18:1(9Z)); PIP(16:0/18:2(9Z,12Z)); PIP(16:0/20:1(11Z)); PIP(16:0/20:2(11Z,14Z)); PIP(16:0/20:3(5Z,8Z,11Z)); PIP(16:0/20:3(8Z,11Z,14Z)); PIP(16:0/20:4(5Z,8Z,11Z,14Z)); PIP(16:0/20:4(8Z,11Z,14Z,17Z)); PIP(16:0/22:2(13Z,16Z)); PIP(16:0/22:4(7Z,10Z,13Z,16Z)); PIP(16:0/22:5(4Z,7Z,10Z,13Z,16Z)); PIP(16:0/22:5(7Z,10Z,13Z,16Z,19Z)); PIP(16:1(9Z)/16:1(9Z)); PIP(16:1(9Z)/18:0); PIP(16:1(9Z)/18:1(11Z)); PIP(16:1(9Z)/18:1(9Z)); PIP(16:2(9Z,12Z)/16:0); PIP(16:2(9Z,12Z)/18:0); PIP(16:2(9Z,12Z)/22:3(10Z,13Z,16Z)); PIP(18:0/16:0); PIP(18:0/16:1(9Z)); PIP(18:0/16:2(9Z,12Z)); PIP(18:0/18:1(11Z)); PIP(18:0/18:1(9Z)); PIP(18:0/18:2(9Z,12Z)); PIP(18:0/18:3(6Z,9Z,12Z)); PIP(18:0/18:3(9Z,12Z,15Z)); PIP(18:0/20:3(5Z,8Z,11Z)); PIP(18:0/20:3(8Z,11Z,14Z)); PIP(18:0/20:4(5Z,8Z,11Z,14Z)); PIP(18:0/20:4(8Z,11Z,14Z,17Z)); PIP(18:1(11Z)/16:0); PIP(18:1(11Z)/16:1(9Z)); PIP(18:1(11Z)/18:0); PIP(18:1(11Z)/18:1(11Z)); PIP(18:1(11Z)/18:1(9Z)); PIP(18:1(11Z)/18:2(9Z,12Z)); PIP(18:1(11Z)/18:3(6Z,9Z,12Z)); PIP(18:1(11Z)/20:3(5Z,8Z,11Z)); PIP(18:1(11Z)/20:3(8Z,11Z,14Z)); PIP(18:1(11Z)/20:4(5Z,8Z,11Z,14Z)); PIP(18:1(11Z)/20:4(8Z,11Z,14Z,17Z)); PIP(18:1(15Z)/20:1(11Z)); PIP(18:1(9Z)/16:0); PIP(18:1(9Z)/16:1(9Z)); PIP(18:1(9Z)/18:0); PIP(18:1(9Z)/18:1(11Z)); PIP(18:1(9Z)/18:1(9Z)); PIP(18:1(9Z)/18:2(9Z,12Z)); PIP(18:1(9Z)/20:1(11Z)); PIP(18:1(9Z)/20:3(5Z,8Z,11Z)); PIP(18:1(9Z)/20:3(8Z,11Z,14Z)); PIP(18:1(9Z)/20:4(5Z,8Z,11Z,14Z)); PIP(18:1(9Z)/20:4(8Z,11Z,14Z,17Z)); PIP(18:1(9Z)/18:3(6Z,9Z,12Z)); PIP(18:2(9Z,12Z)/16:0); PIP(18:2(9Z,12Z)/18:0); PIP(18:2(9Z,12Z)/18:1(11Z)); PIP(18:2(9Z,12Z)/18:1(9Z)); PIP(18:2(9Z,12Z)/18:2(9Z,12Z)); PIP(18:2(9Z,12Z)/20:0); PIP(18:2(9Z,12Z)/20:1(11Z)); PIP(18:2(9Z,12Z)/20:2(11Z,14Z)); PIP(18:2(9Z,12Z)/20:3(5Z,8Z,11Z)); PIP(18:2(9Z,12Z)/20:3(8Z,11Z,14Z)); PIP(18:3(6Z,9Z,12Z)/18:0); PIP(18:3(6Z,9Z,12Z)/18:1(11Z)); PIP(18:3(6Z,9Z,12Z)/18:1(9Z)); PIP(18:3(9Z,12Z,15Z)/18:0); PIP(20:0/18:2(9Z,12Z)); PIP(20:1(11Z)/16:0); PIP(20:1(11Z)/18:1(11Z)); PIP(20:1(11Z)/18:1(9Z)); PIP(20:1(11Z)/18:2(9Z,12Z)); PIP(20:2(11Z,14Z)/18:0); PIP(20:2(11Z,14Z)/16:0); PIP(20:2(11Z,14Z)/18:2(9Z,12Z)); PIP(20:3(5Z,8Z,11Z)/16:0); PIP(20:3(5Z,8Z,11Z)/18:0); PIP(20:3(5Z,8Z,11Z)/18:1(11Z)); PIP(20:3(5Z,8Z,11Z)/18:1(9Z)); PIP(20:3(5Z,8Z,11Z)/18:2(9Z,12Z)); PIP(20:3(8Z,11Z,14Z)/16:0); PIP(20:3(8Z,11Z,14Z)/18:0); PIP(20:3(8Z,11Z,14Z)/18:1(11Z)); PIP(20:3(8Z,11Z,14Z)/18:1(9Z)); PIP(20:3(8Z,11Z,14Z)/18:2(9Z,12Z)); PIP(20:4(5Z,8Z,11Z,14Z)/16:0); PIP(20:4(5Z,8Z,11Z,14Z)/18:0); PIP(20:4(5Z,8Z,11Z,14Z)/18:1(11Z)); PIP(20:4(5Z,8Z,11Z,14Z)/18:1(9Z)); PIP(20:4(8Z,11Z,14Z,17Z)/16:0); PIP(20:4(8Z,11Z,14Z,17Z)/18:0); PIP(20:4(8Z,11Z,14Z,17Z)/18:1(11Z)); PIP(20:4(8Z,11Z,14Z,17Z)/18:1(9Z)); PIP(22:2(13Z,16Z)/16:0); PIP(22:3(10Z,13Z,16Z)/16:2(9Z,12Z)); PIP(22:4(10Z,13Z,16Z,19Z)/16:0); PIP(22:4(7Z,10Z,13Z,16Z)/16:0); PIP(22:5(4Z,7Z,10Z,13Z,16Z)/16:0); PIP(22:5(7Z,10Z,13Z,16Z,19Z)/16:0); PIP2(16:0/16:0); PIP2(16:0/16:1(9Z)); PIP2(16:0/16:2(9Z,12Z)); PIP2(16:0/18:0); PIP2(16:0/18:1(11Z)); PIP2(16:0/18:1(9Z)); PIP2(16:0/18:2(9Z,12Z)); PIP2(16:0/20:1(11Z)); PIP2(16:0/20:2(11Z,14Z)); PIP2(16:0/20:3(5Z,8Z,11Z)); PIP2(16:0/20:3(8Z,11Z,14Z)); PIP2(16:0/20:4(5Z,8Z,11Z,14Z)); PIP2(16:0/20:4(8Z,11Z,14Z,17Z)); PIP2(16:0/22:2(13Z,16Z)); PIP2(16:0/22:3(10Z,13Z,16Z)); PIP2(16:0/22:4(10Z,13Z,16Z,19Z)); PIP2(16:0/22:4(7Z,10Z,13Z,16Z)); PIP2(16:0/22:5(4Z,7Z,10Z,13Z,16Z)); PIP2(16:0/22:5(7Z,10Z,13Z,16Z,19Z)); PIP2(16:1(9Z)/16:0); PIP2(16:1(9Z)/16:1(9Z)); PIP2(16:1(9Z)/18:0); PIP2(16:1(9Z)/18:1(11Z)); PIP2(16:1(9Z)/18:1(9Z)); PIP2(16:2(9Z,12Z)/16:0); PIP2(16:2(9Z,12Z)/18:0); PIP2(16:2(9Z,12Z)/22:3(10Z,13Z,16Z)); PIP2(18:0/16:0); PIP2(18:0/16:1(9Z)); PIP2(18:0/16:2(9Z,12Z)); PIP2(18:0/18:1(11Z)); PIP2(18:0/18:1(9Z)); PIP2(18:0/18:2(9Z,12Z)); PIP2(18:0/18:3(6Z,9Z,12Z)); PIP2(18:0/18:3(9Z,12Z,15Z)); PIP2(18:0/20:2(11Z,14Z)); PIP2(18:0/20:3(5Z,8Z,11Z)); PIP2(18:0/20:3(8Z,11Z,14Z)); PIP2(18:0/20:4(5Z,8Z,11Z,14Z)); PIP2(18:0/20:4(8Z,11Z,14Z,17Z)); PIP2(18:1(11Z)/16:0); PIP2(18:1(11Z)/16:1(9Z)); PIP2(18:1(11Z)/18:0); PIP2(18:1(11Z)/18:1(11Z)); PIP2(18:1(11Z)/18:1(9Z)); PIP2(18:1(11Z)/18:2(9Z,12Z)); PIP2(18:1(11Z)/18:3(6Z,9Z,12Z)); PIP2(18:1(11Z)/18:3(9Z,12Z,15Z)); PIP2(18:1(11Z)/20:1(11Z)); PIP2(18:1(11Z)/20:3(5Z,8Z,11Z)); PIP2(18:1(11Z)/20:3(8Z,11Z,14Z)); PIP2(18:1(11Z)/20:4(5Z,8Z,11Z,14Z)); PIP2(18:1(11Z)/20:4(8Z,11Z,14Z,17Z)); PIP2(18:1(9Z)/16:0); PIP2(18:1(9Z)/16:1(9Z)); PIP2(18:1(9Z)/18:0); PIP2(18:1(9Z)/18:1(11Z)); PIP2(18:1(9Z)/18:1(9Z)); PIP2(18:1(9Z)/18:2(9Z,12Z)); PIP2(18:1(9Z)/18:3(6Z,9Z,12Z)); PIP2(18:1(9Z)/18:3(9Z,12Z,15Z)); PIP2(18:1(9Z)/20:1(11Z)); PIP2(18:1(9Z)/20:3(5Z,8Z,11Z)); PIP2(18:1(9Z)/20:3(8Z,11Z,14Z)); PIP2(18:1(9Z)/20:4(5Z,8Z,11Z,14Z)); PIP2(18:1(9Z)/20:4(8Z,11Z,14Z,17Z)); PIP2(18:2(9Z,12Z)/16:0); PIP2(18:2(9Z,12Z)/18:0); PIP2(18:2(9Z,12Z)/18:1(11Z)); PIP2(18:2(9Z,12Z)/18:1(9Z)); PIP2(18:2(9Z,12Z)/18:2(9Z,12Z)); PIP2(18:2(9Z,12Z)/20:0); PIP2(18:2(9Z,12Z)/20:1(11Z)); PIP2(18:2(9Z,12Z)/20:2(11Z,14Z)); PIP2(18:2(9Z,12Z)/20:3(5Z,8Z,11Z)); PIP2(18:2(9Z,12Z)/20:3(8Z,11Z,14Z)); PIP2(18:3(6Z,9Z,12Z)/18:0); PIP2(18:3(6Z,9Z,12Z)/18:1(11Z)); PIP2(18:3(6Z,9Z,12Z)/18:1(9Z)); PIP2(18:3(9Z,12Z,15Z)/18:0); PIP2(18:3(9Z,12Z,15Z)/18:1(11Z)); PIP2(18:3(9Z,12Z,15Z)/18:1(9Z)); PIP2(20:0/18:2(9Z,12Z)); PIP2(20:1(11Z)/16:0); PIP2(20:1(11Z)/18:1(11Z)); PIP2(20:1(11Z)/18:1(9Z)); PIP2(20:1(11Z)/18:2(9Z,12Z)); PIP2(20:2(11Z,14Z)/16:0); PIP2(20:2(11Z,14Z)/18:0); PIP2(20:2(11Z,14Z)/18:2(9Z,12Z)); PIP2(20:3(5Z,8Z,11Z)/16:0); PIP2(20:3(5Z,8Z,11Z)/18:0); PIP2(20:3(5Z,8Z,11Z)/18:1(11Z)); PIP2(20:3(5Z,8Z,11Z)/18:1(9Z)); PIP2(20:3(5Z,8Z,11Z)/18:2(9Z,12Z)); PIP2(20:3(8Z,11Z,14Z)/16:0); PIP2(20:3(8Z,11Z,14Z)/18:0); PIP2(20:3(8Z,11Z,14Z)/18:1(11Z)); PIP2(20:3(8Z,11Z,14Z)/18:1(9Z)); PIP2(20:3(8Z,11Z,14Z)/18:2(9Z,12Z)); PIP2(20:4(5Z,8Z,11Z,14Z)/16:0); PIP2(20:4(5Z,8Z,11Z,14Z)/18:0); PIP2(20:4(5Z,8Z,11Z,14Z)/18:1(11Z)); PIP2(20:4(5Z,8Z,11Z,14Z)/18:1(9Z)); PIP2(20:4(8Z,11Z,14Z,17Z)/16:0); PIP2(20:4(8Z,11Z,14Z,17Z)/18:0); PIP2(20:4(8Z,11Z,14Z,17Z)/18:1(11Z)); PIP2(20:4(8Z,11Z,14Z,17Z)/18:1(9Z)); PIP2(22:2(13Z,16Z)/16:0); PIP2(22:3(10Z,13Z,16Z)/16:0); PIP2(22:3(10Z,13Z,16Z)/16:2(9Z,12Z)); PIP2(22:4(10Z,13Z,16Z,19Z)/16:0); PIP2(22:4(7Z,10Z,13Z,16Z)/16:0); PIP2(22:5(4Z,7Z,10Z,13Z,16Z)/16:0); PIP2(22:5(7Z,10Z,13Z,16Z,19Z)/16:0); PIP3(16:0/16:0); PIP3(16:0/16:1(9Z)); PIP3(16:0/18:1(11Z)); PIP3(16:0/18:1(9Z)); PIP3(18:0/16:1(9Z)); PIP3(18:0/18:1(11Z)); PIP3(18:0/18:1(9Z)); PIP3(18:1(11Z)/18:1(11Z)); PIP3(18:1(11Z)/18:1(9Z)); PIP3(18:1(11Z)/20:3(5Z,8Z,11Z)); PIP3(18:1(11Z)/20:3(8Z,11Z,14Z)); PIP3(18:1(9Z)/18:1(11Z)); PIP3(18:1(9Z)/18:1(9Z)); PIP3(18:1(9Z)/20:3(5Z,8Z,11Z)); PIP3(18:1(9Z)/20:3(8Z,11Z,14Z)); PIP3(18:2(9Z,12Z)/20:1(11Z)); PS(18:0/18:1(9Z)); PS(18:0/20:0); PS(18:0/20:4(8Z,11Z,14Z,17Z)); PS(18:0/22:5(7Z,10Z,13Z,16Z,19Z)); PS(18:0/22:6(4Z,7Z,10Z,13Z,16Z,19Z)); PS(16:0/16:0) (PMID 12486725); PS(14:0/14:0); PS(14:0/14:1(9Z)); PS(14:0/16:0); PS(14:0/16:1(9Z)); PS(14:0/18:0); PS(14:0/18:1(9Z)); PS(14:0/18:2(9Z,12Z)); PS(14:0/18:3(9Z,12Z,15Z)); PS(14:0/20:3(8Z,11Z,14Z)); PS(14:0/20:4(5Z,8Z,11Z,14Z)); PS(14:0/22:6(4Z,7Z,10Z,13Z,16Z,19Z)); PS(14:1(9Z)/14:0); PS(14:1(9Z)/14:1(9Z)); PS(14:1(9Z)/16:0); PS(14:1(9Z)/16:1(9Z)); PS(14:1(9Z)/18:0); PS(14:1(9Z)/18:1(9Z)); PS(14:1(9Z)/18:2(9Z,12Z)); PS(14:1(9Z)/18:3(9Z,12Z,15Z)); PS(14:1(9Z)/20:3(8Z,11Z,14Z)); PS(14:1(9Z)/20:4(5Z,8Z,11Z,14Z)); PS(14:1(9Z)/22:6(4Z,7Z,10Z,13Z,16Z,19Z)); PS(16:0/14:0); PS(16:0/14:1(9Z)); PS(16:0/16:1(9Z)); PS(16:0/18:0); PS(16:0/18:1(9Z)); PS(16:0/18:2(9Z,12Z)); PS(16:0/18:3(9Z,12Z,15Z)); PS(16:0/20:3(8Z,11Z,14Z)); PS(16:0/20:4(5Z,8Z,11Z,14Z)); PS(16:0/22:6(4Z,7Z,10Z,13Z,16Z,19Z)); PS(16:1(9Z)/14:0); PS(16:1(9Z)/14:1(9Z)); PS(16:1(9Z)/16:0); PS(16:1(9Z)/16:1(9Z)); PS(16:1(9Z)/18:0); PS(16:1(9Z)/18:1(9Z)); PS(16:1(9Z)/18:2(9Z,12Z)); PS(16:1(9Z)/18:3(9Z,12Z,15Z)); PS(16:1(9Z)/20:3(8Z,11Z,14Z)); PS(16:1(9Z)/20:4(5Z,8Z,11Z,14Z)); PS(16:1(9Z)/22:6(4Z,7Z,10Z,13Z,16Z,19Z)); PS(18:0/14:0); PS(18:0/14:1(9Z)); PS(18:0/16:0); PS(18:0/16:1(9Z)); PS(18:0/18:0); PS(18:0/18:2(9Z,12Z)); PS(18:0/18:3(9Z,12Z,15Z)); PS(18:0/20:3(8Z,11Z,14Z)); PS(18:0/20:4(5Z,8Z,11Z,14Z)); PS(18:1(9Z)/14:0); PS(18:1(9Z)/14:1(9Z)); PS(18:1(9Z)/16:0); PS(18:1(9Z)/16:1(9Z)); PS(18:1(9Z)/18:0); PS(18:1(9Z)/18:1(9Z)); PS(18:1(9Z)/18:2(9Z,12Z)); PS(18:1(9Z)/18:3(9Z,12Z,15Z)); PS(18:1(9Z)/20:3(8Z,11Z,14Z)); PS(18:1(9Z)/20:4(5Z,8Z,11Z,14Z)); PS(18:1(9Z)/22:6(4Z,7Z,10Z,13Z,16Z,19Z)); PS(18:2(9Z,12Z)/14:0); PS(18:2(9Z,12Z)/14:1(9Z)); PS(18:2(9Z,12Z)/16:0); PS(18:2(9Z,12Z)/16:1(9Z)); PS(18:2(9Z,12Z)/18:0); PS(18:2(9Z,12Z)/18:1(9Z)); PS(18:2(9Z,12Z)/18:2(9Z,12Z)); PS(18:2(9Z,12Z)/18:3(9Z,12Z,15Z)); PS(18:2(9Z,12Z)/20:3(8Z,11Z,14Z)); PS(18:2(9Z,12Z)/20:4(5Z,8Z,11Z,14Z)); PS(18:2(9Z,12Z)/22:6(4Z,7Z,10Z,13Z,16Z,19Z)); PS(18:3(9Z,12Z,15Z)/14:0); PS(18:3(9Z,12Z,15Z)/14:1(9Z)); PS(18:3(9Z,12Z,15Z)/16:0); PS(18:3(9Z,12Z,15Z)/16:1(9Z)); PS(18:3(9Z,12Z,15Z)/18:0); PS(18:3(9Z,12Z,15Z)/18:1(9Z)); PS(18:3(9Z,12Z,15Z)/18:2(9Z,12Z)); PS(18:3(9Z,12Z,15Z)/18:3(9Z,12Z,15Z)); PS(18:3(9Z,12Z,15Z)/20:3(8Z,11Z,14Z)); PS(18:3(9Z,12Z,15Z)/20:4(5Z,8Z,11Z,14Z)); PS(18:3(9Z,12Z,15Z)/22:6(4Z,7Z,10Z,13Z,16Z,19Z)); PS(20:3(8Z,11Z,14Z)/14:0); PS(20:3(8Z,11Z,14Z)/14:1(9Z)); PS(20:3(8Z,11Z,14Z)/16:0); PS(20:3(8Z,11Z,14Z)/16:1(9Z)); PS(20:3(8Z,11Z,14Z)/18:0); PS(20:3(8Z,11Z,14Z)/18:1(9Z)); PS(20:3(8Z,11Z,14Z)/18:2(9Z,12Z)); PS(20:3(8Z,11Z,14Z)/18:3(9Z,12Z,15Z)); PS(20:3(8Z,11Z,14Z)/20:3(8Z,11Z,14Z)); PS(20:3(8Z,11Z,14Z)/20:4(5Z,8Z,11Z,14Z)); PS(20:3(8Z,11Z,14Z)/22:6(4Z,7Z,10Z,13Z,16Z,19Z)); PS(20:4(5Z,8Z,11Z,14Z)/14:0); PS(20:4(5Z,8Z,11Z,14Z)/14:1(9Z)); PS(20:4(5Z,8Z,11Z,14Z)/16:0); PS(20:4(5Z,8Z,11Z,14Z)/16:1(9Z)); PS(20:4(5Z,8Z,11Z,14Z)/18:0); PS(20:4(5Z,8Z,11Z,14Z)/18:1(9Z)); PS(20:4(5Z,8Z,11Z,14Z)/18:2(9Z,12Z)); PS(20:4(5Z,8Z,11Z,14Z)/18:3(9Z,12Z,15Z)); PS(20:4(5Z,8Z,11Z,14Z)/20:3(8Z,11Z,14Z)); PS(20:4(5Z,8Z,11Z,14Z)/20:4(5Z,8Z,11Z,14Z)); PS(20:4(5Z,8Z,11Z,14Z)/22:6(4Z,7Z,10Z,13Z,16Z,19Z)); PS(22:6(4Z,7Z,10Z,13Z,16Z,19Z)/14:0); PS(22:6(4Z,7Z,10Z,13Z,16Z,19Z)/14:1(9Z)); PS(22:6(4Z,7Z,10Z,13Z,16Z,19Z)/16:0); PS(22:6(4Z,7Z,10Z,13Z,16Z,19Z)/16:1(9Z)); PS(22:6(4Z,7Z,10Z,13Z,16Z,19Z)/18:0); PS(22:6(4Z,7Z,10Z,13Z,16Z,19Z)/18:1(9Z)); PS(22:6(4Z,7Z,10Z,13Z,16Z,19Z)/18:2(9Z,12Z)); PS(22:6(4Z,7Z,10Z,13Z,16Z,19Z)/18:3(9Z,12Z,15Z)); PS(22:6(4Z,7Z,10Z,13Z,16Z,19Z)/20:3(8Z,11Z,14Z)); PS(22:6(4Z,7Z,10Z,13Z,16Z,19Z)/20:4(5Z,8Z,11Z,14Z)); PS(22:6(4Z,7Z,10Z,13Z,16Z,19Z)/22:6(4Z,7Z,10Z,13Z,16Z,19Z))

Gene Ontology
Function: catalytic activity
Process: primary metabolic process; lipid metabolic process; metabolic process

References
PMID 14702039, PMID 15489334, PMID 9074642, PMID 10196188, PMID 12436198